Sulfur metabolism in Natronomonas pharaonis
Subsystem of OptFlux repository model iOG654, a genome-scale metabolic model of Natronomonas pharaonis. It holds 2 reactions.
The model file names no subsystems; reactions are grouped by the subsystem or pathway that their identifiers have in BiGG, VMH, KEGG or MetaCyc, so a group may be only a fragment of its pathway.

reaction | equation | compartment | EC | gene rule | PMID
R02021: Adenosine 3',5'-bisphosphate,sulfite:oxidized-thioredoxin | Thioredoxin + 3'-Phosphoadenylyl sulfate -> Oxidized thioredoxin + Sulfite + Adenosine 3',5'-bisphosphate + 2 H+ | intracellular | - | - | -
R00859: 1.8.7.1 | Sulfite + 6 Reduced ferredoxin + H+ -> Hydrogen sulfide + 3 H2O + 6 Oxidized ferredoxin | intracellular | - | - | -